Ctrc (MGI:MGI:1923951)
GO-CAM causal activity model. Organism: Mus musculus.

Annotated activities:
- Ctrc acts causally upstream of or within proteolysis [sequence orthology: GO_REF:0000008]
- Ctrc acts causally upstream of or within intracellular calcium ion homeostasis [sequence orthology: GO_REF:0000008]
- Ctrc has peptidase activity [sequence orthology: GO_REF:0000008]